Ethanolamine degradation in Pseudomonas fluorescens (strain ATCC BAA-477 / NRRL B-23932 / Pf-5)

Class: Amine and polyamine degradation

Member: Ethanolamine ammonia-lyase small subunit, gene eutC (PFL_5474), UniProt Q4K5E1, EC 4.3.1.7
  ethanolamine = acetaldehyde + NH4(+) [RHEA:15313]
  Cofactors: adenosylcob(III)alamin
  Location: Bacterial microcompartment
  Evidence for the pathway: by sequence model
